rubiadin
Rattus norvegicus, Comparative Toxicogenomics Database, MeSH C072500

Rubiadin results in decreased expression of mRNA:
- Ca2, Calcr, Tnfsf11 (PMID 21945525)

Rubiadin results in increased activity of protein:
- Ctsk (PMID 21945525)

Rubiadin results in increased expression of mRNA:
- Tnfrsf11b (PMID 21945525)

Rubiadin results in increased expression of protein:
- Tnfrsf11b (PMID 21945525)

Rubiadin results in decreased expression of protein:
- Tnfsf11 (PMID 21945525)

Interactions in context:
- rubiadin inhibits the reaction [TNFSF11 protein results in increased phosphorylation of NFKBIA protein] (PMID 21945525)
